Text mining of the figure suggests these Homo sapiens genes: AQP1, AQP10, AQP11, AQP12A, AQP12B, AQP2, AQP3, AQP4, AQP5, AQP6, AQP7, AQP8, AQP9, MIP, VDAC1, VDAC2, VDAC3, ATM, OPRD1, PSD, PISD, FBXL15, TM2D2, TM2D3, AFF1

Caption: A. baumannii forms biofilms on solid surfaces and pellicles at the air-liquid interface. (A) Extracellular appendages involved in biofilm/pellicle formation include exopolysaccharides (capsular polysaccharides, poly-β-(1–6)-N-acetylglucosamine (PNAG), alginate), and pili []. Csu pili are assembled via the chaperone-usher pathway. The CsuE adhesin, which is located at the pilus tip, exposes three hydrophobic finger-like loops that may insert into cavities in abiotic surfaces []. Type IV pili (T4P) are composed of PilA subunits with variable amino-acid sequences in different A. baumannii strains. Depending on the PilA structure, the pili promote twitching motility or biofilm formation []. The chaperone–usher P pili are overproduced in A. baumannii pellicles []. The homotrimeric Ata autotransporter binds to extracellular matrix components and abiotic surfaces. The transmembrane anchor domain (TM) facilitates the export of the passenger domain (PSD) to the cell surface through a pore formed by the TM. Flexible PSDs allow interactions with different surfaces []. Bap and Bap-like proteins (BLP1, BLP2) stabilize the three-dimensional biofilm structure on abiotic surfaces and play a role in the adhesion of A. baumannii to the host cell [,]. Three resistance-nodulation-division (RND) efflux pumps (AdeABC, AdeFGH, and AdeIJK) affect A. baumannii biofilm development [,,]. The AdeFGH efflux pump participates in the transport of quorum-sensing (QS) molecules []. OmpA is responsible for the attachment of A. baumannii to plastic surfaces and epithelial cells []. The CarO, OprC, and OprD porins may be involved in the uptake of metabolites required for the synthesis of siderophores in pellicles []. The iron uptake systems, including acinetobactin and enterobactin receptors, are upregulated during pellicle formation [,]. (B) The formation of the A. baumannii biofilm and pellicle is regulated by the nucleotide second messengers, two-component signal transduction systems, and QS. cAMP inhibits pellicle formation []. The synthesis of Csu pili depends on cyclic di-GMP (c-di-GMP) [] and the BfmRS and GacSA systems [,,]. The hybrid two-component regulator CheA/Y controls the expression of Csu pili and acinetin-505 via QS [,]. The QS system of A. baumannii consists of an AbaI inducer and its cognate receptor AbaR. AbaI is an autoinducer synthase producing N-acyl homoserine lactone (AHL) molecules bound by AbaR. The AbaR–AHL complexes activate the synthesis of AbaI and the expression of QS-dependent genes, which in turn triggers the production of acinetin-505 and Csu pili [,]. Biofilm formation may be inhibited by quorum-quenching (QQ) enzymes, which degrade AHLs [,], as well as high concentrations of FeIII ions that bind AHLs []. On the other hand, FeIII ions are required for pellicle development [,]. The AdeABC (controlled by the two-component signal transduction AdeRS system) and AdeFGH efflux pumps participate in biofilm formation [,]. However, other studies revealed that the overproduction of efflux pumps may result in decreased biofilm/pellicle growth []. ppGpp regulates the expression of genes encoding the efflux pump’s components [] and inhibits the production of AbaR and acinetin-505 [].
Paper: Mechanisms Protecting Acinetobacter baumannii against Multiple Stresses Triggered by the Host Immune Response, Antibiotics and Outside-Host Environment. Soroosh Monem, et al. Int J Mol Sci. 2020 Aug;21(15):5498. PMC7432025, F2
Pathway figure: Mechanisms Protecting Acinetobacter baumannii against Multiple Stresses Triggered by the Host Immune Response, Antibiotics and Outside-Host Environment
